Predicted pathways might be involved in the interaction between CSFV p7 and host cells
The Network of Interactions Between Classical Swine Fever Virus Nonstructural Protein p7 and Host Proteins. Jindai Fan, et al. Front Microbiol. 2020;11:597893. PMC7733924, F6

Predicted pathways might be involved in the interaction between CSFV p7 and host cells. 1 JAK-STAT pathway. Our previous study revealed that the JAK-STAT pathway might play a significant role in CSFV infection (). In the present study, PIAS1 (protein inhibitor of activated STAT 1) was found to be a potential binding partner of the CSFV p7, which suggested that p7 might regulate the JAK-STAT pathway by interacting with PIAS1. 2 The ubiquitin-proteasome system (UPS). It was reported that p7 was a short-lived protein as it could be easily degraded by the proteasome (). PIAS1 was involved in ubiquitin-mediated proteolysis based on the results of the KEGG pathway analysis. POMP (proteasome maturation protein) was related to the proteasome assembly. COPS2 (COP9 signalosome subunit 2) might be related to the UPS as the COP9 signalosome could regulate the UPS (). Thus, PIAS1, POMP, and COPS2 might be involved in the UPS and CSFV p7 might have a close relationship with the UPS. 3 The calcium signaling pathway. The calcium signaling pathway was also enriched based on the KEGG pathway analysis and VDAC1 (voltage-dependent anion channel 1) was included in this pathway. Our previous work has demonstrated that the increase of [Ca2+]cyto mediated by CSFV infection could potently induce autophagy (). 4 The cGMP-PKG signaling pathway. The cGMP-PKG signaling pathway was predicted based on the KEGG pathway analysis and VDAC1 was included in this pathway. It was reported that the cGMP-PKG signaling pathway was associated with the replication of some viruses, such as spring viremia of carp virus (), porcine reproductive and respiratory syndrome virus (), and HIV-1 (). Thus, we speculated that the cGMP-PKG signaling pathway might be related to CSFV replication. 5 Regulation of microtubule function. MAPRE1 (microtubule-associated protein RP/EB family member 1), was involved in protein localization to microtubule plus-end, regulation of microtubule polymerization or depolymerization. MAPRE1 was a potential binding partner of the p7, which suggested that p7 might be associated with the regulation of microtubule function. 6 Other pathways. CNTN1 (contactin 1) or GGNBP2 (gametogenetin binding protein 2) associated pathway was unclear. The predicted pathways were drawn using Pathway Builder Tool 2.0.

Possible Homo sapiens genes, matched automatically to the figure's text: POMP, VDAC1, MAPRE1, COPS2, PIAS1, GGNBP2
